Curated chemical-gene interactions, Comparative Toxicogenomics Database (part 15 of 72)
Organism: Homo sapiens

- [Vehicle Emissions results in increased abundance of the compound] which results in increased expression of CTTNBP2 mRNA (PMID 36877189)
- [Air Pollutants results in increased abundance of the compound] which results in decreased expression of CTTNBP2NL mRNA (PMID 37586242)
- [Vehicle Emissions results in increased abundance of the compound] which results in decreased expression of CTU2 mRNA (PMID 36877189)
- [Air Pollutants results in increased abundance of the compound analog] which results in decreased expression of CTXN1 mRNA (PMID 38156290)
- [Air Pollutants results in increased abundance of the compound] which results in decreased expression of CTXN1 mRNA (PMID 38156290)
- [Air Pollutants results in increased abundance of the compound] which results in decreased expression of CUEDC2 mRNA (PMID 37586242)
- [[Gasoline co-treated with isobutyl alcohol] results in increased abundance of [the compound co-treated with Polycyclic Aromatic Hydrocarbons]] which results in increased expression of CUL1 mRNA (PMID 29432896)
- [Vehicle Emissions results in increased abundance of the compound] which results in increased expression of CUL1 mRNA (PMID 36877189)
- [Air Pollutants results in increased abundance of the compound] which results in decreased expression of CUL2 mRNA (PMID 37586242)
- [Vehicle Emissions results in increased abundance of the compound] which results in decreased expression of CUL4A mRNA (PMID 36877189)
- [Vehicle Emissions results in increased abundance of the compound] which results in increased expression of CUL4B mRNA (PMID 36877189)
- [[Gasoline co-treated with isobutyl alcohol] results in increased abundance of [the compound co-treated with Polycyclic Aromatic Hydrocarbons]] which results in decreased expression of CUTA mRNA (PMID 29432896)
- [Air Pollutants results in increased abundance of the compound] which results in decreased expression of CUTC mRNA (PMID 37586242)
- [[Gasoline co-treated with 1-Butanol] results in increased abundance of [the compound co-treated with Polycyclic Aromatic Hydrocarbons]] which results in decreased expression of CWC15 mRNA (PMID 29432896)
- [[Gasoline co-treated with isobutyl alcohol] results in increased abundance of [the compound co-treated with Polycyclic Aromatic Hydrocarbons]] which results in decreased expression of CWC15 mRNA (PMID 29432896)
- [Gasoline results in increased abundance of [the compound co-treated with Polycyclic Aromatic Hydrocarbons]] which results in decreased expression of CWC15 mRNA (PMID 29432896)
- [Air Pollutants results in increased abundance of the compound] which results in decreased expression of CWC27 mRNA (PMID 37586242)
- oxidized-L-alpha-1-palmitoyl-2-arachidonoyl-sn-glycero-3-phosphorylcholine promotes the reaction [the compound affects the expression of CWC27 mRNA] (PMID 17655762)
- the compound promotes the reaction [oxidized-L-alpha-1-palmitoyl-2-arachidonoyl-sn-glycero-3-phosphorylcholine affects the expression of CWC27 mRNA] (PMID 17655762)
- 2-methyl-2H-pyrazole-3-carboxylic acid (2-methyl-4-o-tolylazophenyl)amide inhibits the reaction [the compound results in decreased expression of CWH43 mRNA] (PMID 28655636)
- [Air Pollutants results in increased abundance of the compound analog] which results in decreased expression of CXADR mRNA (PMID 38156290)
- [Air Pollutants results in increased abundance of the compound] which results in decreased expression of CXADR mRNA (PMID 38156290)
- [Vehicle Emissions results in increased abundance of the compound] which results in increased expression of CXADR mRNA (PMID 36877189)
- [Air Pollutants results in increased abundance of the compound analog] which results in increased expression of CXCL1 mRNA (PMID 38156290)
- [Air Pollutants results in increased abundance of the compound] which results in increased expression of CXCL1 mRNA (PMID 37586242)
- Fluticasone inhibits the reaction [the compound results in increased expression of CXCL1 mRNA] (PMID 31822346)
- Fluticasone inhibits the reaction [the compound results in increased secretion of CXCL1 protein] (PMID 31822346)
- MIR6515 mRNA inhibits the reaction [the compound results in increased expression of CXCL1 mRNA] (PMID 35798096)
- oxidized-L-alpha-1-palmitoyl-2-arachidonoyl-sn-glycero-3-phosphorylcholine promotes the reaction [the compound affects the expression of CXCL1 mRNA] (PMID 17655762)
- the compound promotes the reaction [oxidized-L-alpha-1-palmitoyl-2-arachidonoyl-sn-glycero-3-phosphorylcholine affects the expression of CXCL1 mRNA] (PMID 17655762)
- sulforaphane inhibits the reaction [[Tobacco Smoke Pollution co-treated with the compound] results in increased expression of CXCL1 mRNA] (PMID 32387680)
- sulforaphane metabolite inhibits the reaction [[Tobacco Smoke Pollution co-treated with the compound] results in increased expression of CXCL1 mRNA] (PMID 32387680)
- TNF protein inhibits the reaction [Fluticasone inhibits the reaction [the compound results in increased secretion of CXCL1 protein]] (PMID 31822346)
- [Tobacco Smoke Pollution co-treated with the compound] results in increased expression of CXCL1 mRNA (PMID 32387680)
- [Vehicle Emissions results in increased abundance of the compound] which results in increased expression of CXCL1 mRNA (PMID 26039251)
- 2-methyl-2H-pyrazole-3-carboxylic acid (2-methyl-4-o-tolylazophenyl)amide inhibits the reaction [the compound results in decreased expression of CXCL10 mRNA] (PMID 28655636)
- [Air Pollutants results in increased abundance of the compound] which results in decreased expression of CXCL10 mRNA (PMID 38156290)
- the compound inhibits the reaction [[Pam(3)CSK(4) peptide co-treated with Antigens, Bacterial co-treated with Poly I-C co-treated with Lipopolysaccharides co-treated with FSL-1 lipoprotein, synthetic co-treated with Imiquimod co-treated with Polyribonucleotides co-treated with ProMune] results in increased expression of CXCL10 protein] (PMID 28655636)
- [Smoke results in increased abundance of the compound] which results in decreased expression of CXCL10 protein (PMID 30360637)
- 2-methyl-2H-pyrazole-3-carboxylic acid (2-methyl-4-o-tolylazophenyl)amide inhibits the reaction [the compound results in decreased expression of CXCL11 mRNA] (PMID 28655636)
- [Air Pollutants results in increased abundance of the compound analog] which results in increased expression of CXCL11 mRNA (PMID 38156290)
- [Air Pollutants results in increased abundance of the compound] which results in decreased expression of CXCL11 mRNA (PMID 38156290)
- [Air Pollutants results in increased abundance of the compound] which results in decreased expression of CXCL12 mRNA (PMID 37586242)
- 2-methyl-2H-pyrazole-3-carboxylic acid (2-methyl-4-o-tolylazophenyl)amide inhibits the reaction [the compound results in increased expression of CXCL13 mRNA] (PMID 28655636)
- [Air Pollutants results in increased abundance of the compound analog] which results in decreased expression of CXCL14 mRNA (PMID 38156290)
- [Air Pollutants results in increased abundance of the compound] which results in decreased expression of CXCL14 mRNA (PMID 38156290)
- [Air Pollutants results in increased abundance of the compound] which results in increased expression of CXCL16 mRNA (PMID 38156290)
- [[Gasoline co-treated with 1-Butanol] results in increased abundance of [the compound co-treated with Polycyclic Aromatic Hydrocarbons]] which results in increased expression of CXCL16 mRNA (PMID 29432896)
- [Vehicle Emissions results in increased abundance of the compound] which results in increased expression of CXCL16 mRNA (PMID 36877189)
- [Air Pollutants results in increased abundance of the compound] which results in increased expression of CXCL17 mRNA (PMID 37586242)
- [Air Pollutants results in increased abundance of the compound analog] which results in increased expression of CXCL2 mRNA (PMID 38156290)
- [Air Pollutants results in increased abundance of the compound] which results in increased expression of CXCL2 mRNA (PMID 37586242, 38156290)
- Polymyxin B inhibits the reaction [the compound results in increased expression of CXCL2 mRNA] (PMID 21652769)
- [Vehicle Emissions results in increased abundance of the compound] which results in increased expression of CXCL2 mRNA (PMID 26039251)
- [Air Pollutants results in increased abundance of the compound analog] which results in increased expression of CXCL3 mRNA (PMID 38156290)
- [Air Pollutants results in increased abundance of the compound] which results in increased expression of CXCL3 mRNA (PMID 26382838, 38156290)
- [Air Pollutants results in increased abundance of the compound analog] which results in increased expression of CXCL5 mRNA (PMID 38156290)
- [Air Pollutants results in increased abundance of the compound] which results in decreased expression of CXCL5 mRNA (PMID 38200189)
- [Air Pollutants results in increased abundance of the compound] which results in increased expression of CXCL5 mRNA (PMID 38156290)
- 2-(1,3-dimethyl-2,6-dioxo-1,2,3,6-tetrahydro-7H-purin-7-yl)-N-(4-isopropylphenyl)acetamide inhibits the reaction [the compound results in increased expression of and results in increased secretion of CXCL8 protein] (PMID 29227181)
- 2-(2-amino-3-methoxyphenyl)-4H-1-benzopyran-4-one inhibits the reaction [the compound analog results in increased secretion of CXCL8 protein] (PMID 10919993)
- 2-(2-amino-3-methoxyphenyl)-4H-1-benzopyran-4-one inhibits the reaction [the compound results in increased expression of CXCL8 protein] (PMID 16076765)
- 2-(4-morpholinyl)-8-phenyl-4H-1-benzopyran-4-one inhibits the reaction [the compound results in increased secretion of CXCL8 protein] (PMID 27295300)
- 3-(4-methylphenylsulfonyl)-2-propenenitrile inhibits the reaction [the compound results in increased expression of CXCL8 mRNA] (PMID 29979839)
- 3-(4-methylphenylsulfonyl)-2-propenenitrile inhibits the reaction [the compound results in increased secretion of CXCL8 protein] (PMID 27295300)
- 3-methyladenine inhibits the reaction [the compound results in increased expression of CXCL8 mRNA] (PMID 28867211)
- 3-methyladenine inhibits the reaction [the compound results in increased expression of CXCL8 protein] (PMID 28867211)
- 4-(4-fluorophenyl)-2-(4-hydroxyphenyl)-5-(4-pyridyl)imidazole inhibits the reaction [the compound results in increased expression of CXCL8 mRNA] (PMID 21162728)
- Acetylcysteine inhibits the reaction [[Air Pollutants results in increased abundance of the compound] which results in increased expression of CXCL8 mRNA] (PMID 29731195)
- Acetylcysteine inhibits the reaction [the compound results in increased expression of and results in increased secretion of CXCL8 protein] (PMID 29227181)
- Acetylcysteine inhibits the reaction [the compound results in increased expression of CXCL8 mRNA] (PMID 10202011, 26160521, 32687961)
- Acetylcysteine inhibits the reaction [the compound results in increased expression of CXCL8 protein] (PMID 17922515, 22867088, 26303504)
- [Air Pollutants results in increased abundance of the compound analog] which results in increased expression of CXCL8 mRNA (PMID 38156290)
- [[Air Pollutants results in increased abundance of the compound] co-treated with [TNF protein co-treated with IFNG protein]] results in increased secretion of CXCL8 protein (PMID 32487172)
- [Air Pollutants results in increased abundance of the compound] which affects the secretion of CXCL8 protein (PMID 29843032)
- [Air Pollutants results in increased abundance of the compound] which results in increased expression of and results in decreased secretion of CXCL8 protein (PMID 26382838)
- [Air Pollutants results in increased abundance of the compound] which results in increased expression of CXCL8 mRNA (PMID 25847963, 26382838, 28649040)
- [Air Pollutants results in increased abundance of the compound] which results in increased expression of CXCL8 protein (PMID 25847963, 35795853)
- [Air Pollutants results in increased abundance of the compound] which results in increased secretion of CXCL8 protein (PMID 29731195, 30278417, 32487172)
- Atorvastatin inhibits the reaction [the compound results in increased expression of CXCL8 mRNA] (PMID 19482827)
- Atorvastatin inhibits the reaction [the compound results in increased expression of CXCL8 protein] (PMID 19482827)
- carazolol inhibits the reaction [[the compound co-treated with Methylene Chloride] results in increased expression of CXCL8 mRNA] (PMID 30503853)
- chebulic acid inhibits the reaction [the compound results in increased expression of CXCL8 mRNA] (PMID 28724416)
- Curcumin inhibits the reaction [[Air Pollutants results in increased abundance of the compound] which results in increased secretion of CXCL8 protein] (PMID 38698414)
- Cytochalasin D inhibits the reaction [the compound results in increased expression of CXCL8 protein] (PMID 26303504)
- Deferoxamine inhibits the reaction [the compound results in increased expression of CXCL8 mRNA] (PMID 20801209)
- Deferoxamine inhibits the reaction [the compound results in increased expression of CXCL8 protein] (PMID 26303504)
- EGFR protein affects the reaction [the compound results in increased secretion of CXCL8 protein] (PMID 24555532)
- EGR1 protein affects the reaction [the compound results in increased expression of CXCL8 mRNA] (PMID 29787794)
- EGR1 protein affects the reaction [the compound results in increased secretion of CXCL8 protein] (PMID 29787794)
- EM703 inhibits the reaction [the compound results in increased expression of CXCL8 mRNA] (PMID 23291319)
- Erlotinib Hydrochloride inhibits the reaction [the compound analog results in increased expression of CXCL8 protein] (PMID 28101945)
- Erythromycin inhibits the reaction [the compound results in increased expression of CXCL8 mRNA] (PMID 23291319)
- F3 protein affects the reaction [the compound results in increased secretion of CXCL8 protein] (PMID 17450221)
- [[Gasoline co-treated with 1-Butanol] results in increased abundance of [the compound co-treated with Polycyclic Aromatic Hydrocarbons]] which results in increased expression of CXCL8 mRNA (PMID 29432896)
- Glucose promotes the reaction [the compound results in increased expression of CXCL8 mRNA] (PMID 26179980)
- Glutathione inhibits the reaction [[the compound analog co-treated with Dermatophagoides pteronyssinus antigen p 1] results in increased secretion of CXCL8 protein] (PMID 10919993)
- Glutathione inhibits the reaction [the compound analog results in increased secretion of CXCL8 protein] (PMID 10919993)
- GSTM1 mutant form promotes the reaction [the compound results in increased expression of CXCL8 protein] (PMID 22867088)
- IRAK1 protein promotes the reaction [[the compound co-treated with IL13 protein] results in increased expression of CXCL8 protein] (PMID 30169750)
- leupeptin inhibits the reaction [the compound results in increased secretion of CXCL8 protein] (PMID 21818627)
- loliolide inhibits the reaction [the compound results in increased expression of CXCL8 mRNA] (PMID 38203333)
- [MIR149 mRNA affects the susceptibility to [Air Pollutants results in increased abundance of the compound]] which results in decreased expression of CXCL8 mRNA (PMID 34331613)
- MIR6515 mRNA inhibits the reaction [the compound results in increased expression of CXCL8 mRNA] (PMID 35798096)
- MIR6515 mRNA inhibits the reaction [the compound results in increased expression of CXCL8 protein] (PMID 35798096)
- MK 2206 inhibits the reaction [the compound results in increased expression of CXCL8 mRNA] (PMID 32687961)
- N-(2(R)-2-(hydroxamidocarbonylmethyl)-4-methylpentanoyl)-L-tryptophan methylamide inhibits the reaction [the compound results in increased secretion of CXCL8 protein] (PMID 24555532)
- N,N,N',N'-tetrakis(2-pyridylmethyl)ethylenediamine inhibits the reaction [the compound results in increased expression of CXCL8 protein] (PMID 26303504)
- Oleic Acid inhibits the reaction [the compound results in increased expression of CXCL8 protein] (PMID 38456238)
- oxidized-L-alpha-1-palmitoyl-2-arachidonoyl-sn-glycero-3-phosphorylcholine promotes the reaction [the compound affects the expression of CXCL8 mRNA] (PMID 17655762)
- [the compound analog co-treated with Dermatophagoides pteronyssinus antigen p 1] results in increased expression of CXCL8 mRNA (PMID 10919993)
- [the compound analog co-treated with Dermatophagoides pteronyssinus antigen p 1] results in increased secretion of CXCL8 protein (PMID 10919993)
- the compound analog promotes the reaction [Histamine results in increased secretion of CXCL8 protein] (PMID 10051702)
- [the compound co-treated with Hydrocarbons] results in decreased expression of CXCL8 mRNA (PMID 34653646)
- [the compound co-treated with IL13 protein] results in increased expression of CXCL8 protein (PMID 30169750)
- [the compound co-treated with Methylene Chloride] results in increased expression of CXCL8 mRNA (PMID 30503853)
- [the compound co-treated with n-hexane] results in increased expression of CXCL8 mRNA (PMID 30503853)
- the compound inhibits the reaction [gardiquimod results in increased expression of CXCL8 protein] (PMID 23236439)
- the compound inhibits the reaction [IL1B protein results in increased secretion of CXCL8 protein] (PMID 20803486)
- the compound inhibits the reaction [Lipopolysaccharides results in increased expression of CXCL8 protein] (PMID 23236439)
- the compound inhibits the reaction [Lipopolysaccharides results in increased secretion of CXCL8 protein] (PMID 30048734)
- the compound inhibits the reaction [Vehicle Emissions results in increased expression of CXCL8 protein] (PMID 16076765)
- the compound promotes the reaction [oxidized-L-alpha-1-palmitoyl-2-arachidonoyl-sn-glycero-3-phosphorylcholine affects the expression of CXCL8 mRNA] (PMID 17655762)
- the compound promotes the reaction [Poly I-C results in increased expression of CXCL8] (PMID 24709138)
- the compound promotes the reaction [RELA protein binds to CXCL8 promoter] (PMID 21665565)
- the compound promotes the reaction [Tobacco Smoke Pollution results in increased expression of and results in increased secretion of CXCL8 protein] (PMID 32387680)
- the compound results in increased expression of and results in increased secretion of CXCL8 protein (PMID 27295300, 29227181, 30048734)
- Polymyxin B inhibits the reaction [the compound results in increased secretion of CXCL8 protein] (PMID 18406506)
- [Polystyrenes results in increased abundance of the compound] which results in increased expression of CXCL8 mRNA (PMID 31756791)
- prolinedithiocarbamate inhibits the reaction [the compound results in increased expression of CXCL8 mRNA] (PMID 10202011)
- prolinedithiocarbamate inhibits the reaction [the compound results in increased expression of CXCL8 protein] (PMID 16076765)
- pyrazolanthrone inhibits the reaction [the compound results in increased expression of CXCL8 protein] (PMID 16076765)
- RELA affects the reaction [the compound results in increased expression of CXCL8 mRNA] (PMID 21665565)
- RELA mutant form inhibits the reaction [the compound results in increased expression of CXCL8 mRNA] (PMID 21162728)
- RELA promotes the reaction [the compound results in increased expression of CXCL8 mRNA] (PMID 28867211)
- RELA protein affects the reaction [the compound results in increased expression of CXCL8 mRNA] (PMID 29787794)
- RELA protein affects the reaction [the compound results in increased secretion of CXCL8 protein] (PMID 29787794)
- Resveratrol inhibits the reaction [the compound results in increased secretion of CXCL8 protein] (PMID 29781141)
- Rotenone inhibits the reaction [the compound results in increased expression of CXCL8 mRNA] (PMID 28724416)
- RTKI cpd inhibits the reaction [the compound results in increased secretion of CXCL8 protein] (PMID 24555532)
- salvianolic acid B inhibits the reaction [[Air Pollutants results in increased abundance of the compound] which results in increased expression of CXCL8 protein] (PMID 35795853)
- SB 203580 inhibits the reaction [the compound analog results in increased secretion of CXCL8 protein] (PMID 10919993)
- SB 203580 inhibits the reaction [the compound results in increased expression of CXCL8 mRNA] (PMID 29979839)
- SB 203580 inhibits the reaction [the compound results in increased expression of CXCL8 protein] (PMID 16076765)
- SB 203580 inhibits the reaction [the compound results in increased secretion of CXCL8 protein] (PMID 27295300, 27988394)
- SB 203580 promotes the reaction [2-(2-amino-3-methoxyphenyl)-4H-1-benzopyran-4-one inhibits the reaction [the compound analog results in decreased secretion of CXCL8 protein]] (PMID 10919993)
- SIRT3 protein inhibits the reaction [the compound results in increased expression of CXCL8 protein] (PMID 27125970)
- spautin-1 inhibits the reaction [the compound results in increased expression of CXCL8 mRNA] (PMID 28867211)
- spautin-1 inhibits the reaction [the compound results in increased expression of CXCL8 protein] (PMID 28867211)
- ST2825 inhibits the reaction [[Air Pollutants results in increased abundance of the compound] which results in increased expression of CXCL8 protein] (PMID 35795853)
- sulforaphane inhibits the reaction [[Tobacco Smoke Pollution co-treated with the compound] results in increased expression of and results in increased secretion of CXCL8 protein] (PMID 32387680)
- sulforaphane inhibits the reaction [[Tobacco Smoke Pollution co-treated with the compound] results in increased expression of CXCL8 mRNA] (PMID 32387680)
- sulforaphane metabolite inhibits the reaction [[Tobacco Smoke Pollution co-treated with the compound] results in increased expression of and results in increased secretion of CXCL8 protein] (PMID 32387680)
- sulforaphane metabolite inhibits the reaction [[Tobacco Smoke Pollution co-treated with the compound] results in increased expression of CXCL8 mRNA] (PMID 32387680)
- [TAB2 mRNA affects the susceptibility to [Air Pollutants results in increased abundance of the compound]] which results in increased expression of CXCL8 mRNA (PMID 34331613)
- Thioctic Acid inhibits the reaction [[Air Pollutants results in increased abundance of the compound] which results in increased expression of CXCL8 mRNA] (PMID 30758914)
- Thiourea inhibits the reaction [the compound results in increased expression of CXCL8 mRNA] (PMID 26160521)
- TLR2 protein promotes the reaction [[the compound co-treated with IL13 protein] results in increased expression of CXCL8 protein] (PMID 30169750)
- [Tobacco Smoke Pollution co-treated with the compound] results in increased expression of and results in increased secretion of CXCL8 protein (PMID 32387680)
- [Tobacco Smoke Pollution co-treated with the compound] results in increased expression of CXCL8 mRNA (PMID 32387680)
- [Vehicle Emissions results in increased abundance of the compound] which results in increased expression of CXCL8 mRNA (PMID 26039251, 29716632)
- [Vehicle Emissions results in increased abundance of the compound] which results in increased secretion of CXCL8 protein (PMID 29716632)
- Vitamin E inhibits the reaction [the compound results in increased expression of CXCL8 protein] (PMID 16076765)
- [Air Pollutants results in increased abundance of the compound] which results in decreased expression of CXCR2P1 mRNA (PMID 38200189)
- [Air Pollutants results in increased abundance of the compound] which results in increased expression of CXCR4 mRNA (PMID 37586242)
- [Air Pollutants results in increased abundance of the compound] which results in decreased expression of CXORF38 mRNA (PMID 37586242)
- [Air Pollutants results in increased abundance of the compound] which results in decreased expression of CXXC4 mRNA (PMID 38156290)
- [Air Pollutants results in increased abundance of the compound analog] which results in decreased expression of CXXC5 mRNA (PMID 38156290)
- [Air Pollutants results in increased abundance of the compound] which results in decreased expression of CXXC5 mRNA (PMID 38156290)
- [[Gasoline co-treated with isobutyl alcohol] results in increased abundance of [the compound co-treated with Polycyclic Aromatic Hydrocarbons]] which results in increased expression of CXXC5 mRNA (PMID 29432896)
- [Air Pollutants results in increased abundance of the compound analog] which results in decreased expression of CYB5A mRNA (PMID 38156290)
- [Air Pollutants results in increased abundance of the compound] which results in decreased expression of CYB5A mRNA (PMID 38156290)
- [Air Pollutants results in increased abundance of the compound] which results in decreased expression of CYB5D2 mRNA (PMID 37586242)
- [Air Pollutants results in increased abundance of the compound] which results in decreased expression of CYB5R1 mRNA (PMID 37586242)
- [Air Pollutants results in increased abundance of the compound] which affects the methylation of CYB5R2 gene (PMID 38723642)
- [[Gasoline co-treated with 1-Butanol] results in increased abundance of [the compound co-treated with Polycyclic Aromatic Hydrocarbons]] which results in increased expression of CYB5R3 mRNA (PMID 29432896)
- [Gasoline results in increased abundance of [the compound co-treated with Polycyclic Aromatic Hydrocarbons]] which results in increased expression of CYB5R3 mRNA (PMID 29432896)
- [[Gasoline co-treated with 1-Butanol] results in increased abundance of [the compound co-treated with Polycyclic Aromatic Hydrocarbons]] which results in increased expression of CYBA mRNA (PMID 29432896)
- [[Gasoline co-treated with Ethanol] results in increased abundance of [the compound co-treated with Polycyclic Aromatic Hydrocarbons]] which results in increased expression of CYBA mRNA (PMID 29432896)
- [[Gasoline co-treated with isobutyl alcohol] results in increased abundance of [the compound co-treated with Polycyclic Aromatic Hydrocarbons]] which results in increased expression of CYBA mRNA (PMID 29432896)
- [Gasoline results in increased abundance of [the compound co-treated with Polycyclic Aromatic Hydrocarbons]] which results in increased expression of CYBA mRNA (PMID 29432896)
- [Air Pollutants results in increased abundance of the compound] which results in increased expression of CYBB mRNA (PMID 37586242)
- 2-methyl-2H-pyrazole-3-carboxylic acid (2-methyl-4-o-tolylazophenyl)amide inhibits the reaction [the compound results in decreased expression of CYBRD1 mRNA] (PMID 28655636)
- [Air Pollutants results in increased abundance of the compound analog] which results in decreased expression of CYBRD1 mRNA (PMID 38156290)
- [[Gasoline co-treated with 1-Butanol] results in increased abundance of [the compound co-treated with Polycyclic Aromatic Hydrocarbons]] which results in decreased expression of CYBRD1 mRNA (PMID 29432896)
- [[Gasoline co-treated with Ethanol] results in increased abundance of [the compound co-treated with Polycyclic Aromatic Hydrocarbons]] which results in decreased expression of CYBRD1 mRNA (PMID 29432896)
- [Gasoline results in increased abundance of [the compound co-treated with Polycyclic Aromatic Hydrocarbons]] which results in decreased expression of CYBRD1 mRNA (PMID 29432896)
- [Air Pollutants results in increased abundance of the compound] which results in decreased expression of CYC1 mRNA (PMID 37586242)
- [Air Pollutants results in increased abundance of the compound] which results in decreased expression of CYCS mRNA (PMID 37586242)
- [Vehicle Emissions results in increased abundance of the compound] which results in decreased expression of CYCS mRNA (PMID 36877189)
- [Air Pollutants results in increased abundance of the compound] which results in decreased expression of CYFIP1 mRNA (PMID 37586242)
- [Air Pollutants results in increased abundance of the compound] which results in decreased expression of CYGB mRNA (PMID 38156290)
- [Air Pollutants results in increased abundance of the compound] which results in increased expression of CYGB mRNA (PMID 32487172)
- [[Gasoline co-treated with 1-Butanol] results in increased abundance of [the compound co-treated with Polycyclic Aromatic Hydrocarbons]] which results in increased expression of CYGB mRNA (PMID 29432896)
- [[Gasoline co-treated with Ethanol] results in increased abundance of [the compound co-treated with Polycyclic Aromatic Hydrocarbons]] which results in increased expression of CYGB mRNA (PMID 29432896)
- [[Gasoline co-treated with isobutyl alcohol] results in increased abundance of [the compound co-treated with Polycyclic Aromatic Hydrocarbons]] which results in increased expression of CYGB mRNA (PMID 29432896)
- [Gasoline results in increased abundance of [the compound co-treated with Polycyclic Aromatic Hydrocarbons]] which results in increased expression of CYGB mRNA (PMID 29432896)
- [Vehicle Emissions results in increased abundance of the compound] which results in increased expression of CYP17A1 mRNA (PMID 26039251)
- 2-(2-amino-3-methoxyphenyl)-4H-1-benzopyran-4-one inhibits the reaction [the compound results in increased expression of CYP1A1 mRNA] (PMID 20464547)
- 2-methyl-2H-pyrazole-3-carboxylic acid (2-methyl-4-o-tolylazophenyl)amide inhibits the reaction [the compound results in increased expression of CYP1A1 mRNA] (PMID 26160521, 28655636, 29724254)
- 3'-methoxy-4'-nitroflavone inhibits the reaction [the compound results in increased expression of CYP1A1 mRNA] (PMID 19372248)
- 4-(4-fluorophenyl)-2-(4-hydroxyphenyl)-5-(4-pyridyl)imidazole inhibits the reaction [the compound results in increased expression of CYP1A1 mRNA] (PMID 20464547, 21162728)
- 6,2',4'-trimethoxyflavone inhibits the reaction [the compound results in increased expression of CYP1A1 mRNA] (PMID 26160521)
- 6-hydroxy-2,5,7,8-tetramethylchroman-2-carboxylic acid inhibits the reaction [the compound results in increased expression of CYP1A1 mRNA] (PMID 29724254)
- Acetylcysteine inhibits the reaction [the compound results in increased expression of CYP1A1 mRNA] (PMID 20801209, 29753051)

Compound: Particulate Matter (MeSH D052638)
